Relations of Homo sapiens DAPK2 in Comparative Toxicogenomics Database, through Pathway Commons
Pathway Commons computed the links between genes from records about chemicals. Many just mean that two genes share a chemical or a treatment in the cited papers.

DAPK2 changes the state of ATG12 [PMID 28978663]; ATG5 [PMID 28978663]; CASP3 [PMID 28978663].
DAPK2 controls expression of MAP1LC3B [PMID 28978663].
DAPK2 has its expression controlled by BRCA1 [PMID 25522274]; EGF [PMID 24758408]; NOG [PMID 27188386]; TP73 [PMID 28978663].
DAPK2 is affected by 17beta-estradiol [PMID 23373633, 24758408, 31614463]; 5-aza-2'-deoxycytidine [PMID 19037991]; Aflatoxin B2 alpha [PMID 30157460]; Arsenic Trioxide [PMID 28978663]; Cacalol [PMID 20665104]; aflatoxin B1 [PMID 22100608, 27153756, 30157460]; all-trans-retinoic acid [PMID 15498508, 23830798, 28978663, 33167477]; amiodarone [PMID 19774075]; aristolochic acid A [PMID 33212167]; benzo[a]pyrene [PMID 30157460]; benzo[e]pyrene [PMID 30157460]; calcitriol [PMID 21592394]; cisplatin [PMID 27392435]; copper(II) sulfate [PMID 19549813]; dorsomorphin [PMID 27188386]; doxorubicin [PMID 29803840]; methapyrilene [PMID 30157460]; perfluorooctanoic acid [PMID 27153767]; phenytoin [PMID 14741686]; sunitinib [PMID 31533062]; tamibarotene [PMID 15498508]; testosterone [PMID 21592394]; trichostatin A [PMID 16865256]; triclosan [PMID 30510588]; valproic acid [PMID 26272509, 27188386, 29154799].
DAPK2 is affected by vorinostat [PMID 27188386].